Organism: Bacillus subtilis 168
Source: SubtiWiki

Genes in order:
1. degS (BSU_35500): two-component sensor kinase
2. degU (BSU_35490): two-component response regulator

Activated by: ccpA, degU
Sigma factor: sigA
Repressed by: sinR, tnrA

Operon: degS to degU operon
